Amino acid metabolism addressed to bacteria: (A) threonine degradation; (B) aldoxime-nitrile pathway and (C) methionine catabolism
A Review of GC-Based Analysis of Non-Invasive Biomarkers of Colorectal Cancer and Related Pathways. Fernanda Monedeiro, et al. J Clin Med. 2020 Oct;9(10):3191. PMC7601558, F5

Amino acid metabolism addressed to bacteria: (A) threonine degradation; (B) aldoxime-nitrile pathway and (C) methionine catabolism. Based on Portune et al., 2016 [], Bhalla et al., 2018 [] and Furne et al., 2001 [].
